A lipid-related gene of Homo sapiens (LIPID MAPS Proteome Database).

EC Number: 3.1.2.2
Summary: This gene encodes a member of the acyl coenzyme family. The encoded protein hydrolyzes the CoA thioester of palmitoyl-CoA and other long-chain fatty acids. Decreased expression of this gene may be associated with mesial temporal lobe epilepsy. Alternatively spliced transcript variants encoding distinct isoforms with different subcellular locations have been characterized. [provided by RefSeq, Jul 2008]
Catalytic Activity: Palmitoyl-CoA + H(2)O = CoA + palmitate.
Function: Acyl-CoA thioesterases are a group of enzymes that catalyze the hydrolysis of acyl-CoAs to the free fatty acid and coenzyme A (CoASH), providing the potential to regulate intracellular levels of acyl-CoAs, free fatty acids and CoASH. May play an important physiological function in brain. May play a regulatory role by modulating the cellular levels of fatty acyl- CoA ligands for certain transcription factors as well as the substrates for fatty acid metabolizing enzymes, contributing to lipid homeostasis. Has broad specificity, active towards fatty acyl-CoAs with chain-lengths of C8-C18. Has a maximal activity toward palmitoyl-CoA.
Similarity: Contains 2 acyl coenzyme A hydrolase domains.
Subcellular Location: Isoform 1: Mitochondrion.
Subcellular Location: Isoform 4: Cytoplasm.
Subcellular Location: Isoform 5: Mitochondrion.
Subcellular Location: Isoform 6: Cytoplasm.
Subunit: Homohexamer.
Tissue Specificity: Isoform 4 is expressed exclusively in brain.
KEGG pathways: Biosynthesis of unsaturated fatty acids; Fatty acid elongation
GO function: carboxylic ester hydrolase activity (IEA); fatty-acyl-CoA binding (IDA); long-chain fatty acyl-CoA binding (IDA); palmitoyl-CoA hydrolase activity (IDA); protein homodimerization activity (IPI)
GO process: coenzyme A biosynthetic process (IDA); fatty acid catabolic process (IEA); long-chain fatty-acyl-CoA catabolic process (IDA); medium-chain fatty acid biosynthetic process (IDA); medium-chain fatty-acyl-CoA catabolic process (IDA); palmitic acid biosynthetic process (IDA)
GO component: cell body (IEA); cytoplasm (IDA); cytosol (IDA); extracellular vesicular exosome (IDA); mitochondrion (IEA); neuron projection (IEA); nucleus (IDA)
Domains: HotDog domain; Thioesterase superfamily

This is ACOT7, acyl-CoA thioesterase 7 (Homo sapiens).